CYSLTR1
Organism: Homo sapiens
Protein name: Cysteinyl leukotriene receptor 1

Ligands in cell-cell communication lists:
- Leukotriene C4: listed by MEBOCOST, MetaLinksDB; metabolite receptor; metabolite activation; metabolite binding; score 988
- Leukotriene E4: listed by MEBOCOST, MetaLinksDB; metabolite receptor; metabolite activation; metabolite binding; score 990
- 15-Epi-lipoxin A4: listed by MEBOCOST; metabolite receptor
- AGT (Angiotensinogen): listed by NicheNet v1; predicted
- ALOX12 (Polyunsaturated fatty acid lipoxygenase ALOX12): listed by OmniPath ligrecextra
- ALOX5 (Polyunsaturated fatty acid 5-lipoxygenase): listed by Pavlicev 2017
- ALOX5AP (Arachidonate 5-lipoxygenase-activating protein): listed by Pavlicev 2017
- AVP (Vasopressin-neurophysin 2-copeptin): listed by NicheNet v1; predicted
- Amlexanox: listed by MetaLinksDB; metabolite binding; score 800
- CCK (Cholecystokinin): listed by NicheNet v1; predicted
- DPEP1 (Dipeptidase 1): listed by OmniPath ligrecextra; PMID 33753496
- DPEP2 (Dipeptidase 2): listed by OmniPath ligrecextra; PMID 33753496
- DPEP3 (Dipeptidase 3): listed by OmniPath ligrecextra; PMID 33753496
- EDN1 (Endothelin-1): listed by NicheNet v1; predicted
- EDN2 (Endothelin-2): listed by NicheNet v1; predicted
- EDN3 (Endothelin-3): listed by NicheNet v1; predicted
- F2 (Prothrombin): listed by NicheNet v1; predicted
- Farnesyl pyrophosphate: listed by MEBOCOST; metabolite receptor
- GAST (Gastrin): listed by NicheNet v1; predicted
- GCG (Pro-glucagon): listed by NicheNet v1; predicted
- GGT1 (Glutathione hydrolase 1 proenzyme): listed by OmniPath ligrecextra
- GGT1+GGT5: listed by OmniPath ligrecextra; PMID 33753496
- GHRL (Appetite-regulating hormone): listed by NicheNet v1; predicted
- GNRH1 (Progonadoliberin-1): listed by NicheNet v1; predicted
- GRP (Gastrin-releasing peptide): listed by NicheNet v1; predicted
- HCRT (Hypocretin neuropeptide precursor): listed by NicheNet v1; predicted
- LTC4 (made or released through ALOX5AP+ALOX5+LTC4S): listed by CellChatDB v2; CysLTs signalling; non-protein signaling; PMID 33753496
- LTC4 (made or released through LTC4S): listed by CellPhoneDB v5; Signaling by Lipoxin/Leukotriene; ligand-receptor
- LTC4S (Leukotriene C4 synthase): listed by OmniPath ligrecextra
- LTD4 (made or released through GGT1): listed by CellPhoneDB v5; Signaling by Lipoxin/Leukotriene; ligand-receptor
- LTD4 (made or released through GGT1+GGT5): listed by CellChatDB v2; CysLTs signalling; non-protein signaling; PMID 33753496
- LTE4 (made or released through DPEP1): listed by CellChatDB v2; CysLTs signalling; non-protein signaling; PMID 33753496
- LTE4 (made or released through DPEP2): listed by CellChatDB v2; CysLTs signalling; non-protein signaling; PMID 33753496
- LTE4 (made or released through DPEP3): listed by CellChatDB v2; CysLTs signalling; non-protein signaling; PMID 33753496
- Leukotriene A4: listed by MetaLinksDB; metabolite binding; score 918
- Leukotriene D4: listed by MEBOCOST; metabolite receptor
- LeukotrieneC4 (made or released through ALOX5AP+ALOX5+LTC4S): listed by CellPhoneDB v5; Signaling by Lipoxin/Leukotriene; ligand-receptor
- LeukotrieneD4 (made or released through GGT1+GGT5): listed by CellPhoneDB v5; Signaling by Lipoxin/Leukotriene; ligand-receptor
- LeukotrieneE4 (made or released through DPEP1): listed by CellPhoneDB v5; Signaling by Lipoxin/Leukotriene; ligand-receptor
- LeukotrieneE4 (made or released through DPEP2): listed by CellPhoneDB v5; Signaling by Lipoxin/Leukotriene; ligand-receptor
- LeukotrieneE4 (made or released through DPEP3): listed by CellPhoneDB v5; Signaling by Lipoxin/Leukotriene; ligand-receptor
- LipoxinA4 (made or released through ALOX12): listed by CellPhoneDB v5; Signaling by Lipoxin/Leukotriene; ligand-receptor
- LipoxinA4 (made or released through ALOX5+ALOX5AP+LTC4S): listed by CellPhoneDB v5; Signaling by Lipoxin/Leukotriene; ligand-receptor
- NMB (Neuromedin-B): listed by NicheNet v1; predicted
- NPFF (Pro-FMRFamide-related neuropeptide FF): listed by NicheNet v1; predicted
- NTS (Neurotensin/neuromedin N): listed by NicheNet v1; predicted
- OXT (Oxytocin-neurophysin 1 proprotein): listed by NicheNet v1; predicted
- PMCH (Pro-MCH): listed by NicheNet v1; predicted
- PROK1 (Prokineticin-1): listed by NicheNet v1; predicted
- Pranlukast: listed by MetaLinksDB; metabolite binding; score 800; metabolite inhibition
- QRFP (Orexigenic neuropeptide QRFP): listed by NicheNet v1; predicted
- SAA1 (Serum amyloid A-1 protein): listed by NicheNet v1; predicted
- Serotonin: listed by MetaLinksDB; metabolite activation
- TRH (Pro-thyrotropin-releasing hormone): listed by NicheNet v1; predicted
- UTS2 (Urotensin-2): listed by NicheNet v1; predicted
- UTS2B (Urotensin-2B): listed by NicheNet v1; predicted
- XCL1 (Lymphotactin): listed by NicheNet v1; predicted
- XCL2 (Cytokine SCM-1 beta): listed by NicheNet v1; predicted